Organisms with evidence: Rattus norvegicus
Source: MetaCyc
The source copy stores no step order; order and directions below are inferred from shared metabolites.

Reactions in order:
1. L-histidine + pyruvate <=> imidazole-pyruvate + L-alanine (EC 2.6.1.58)
   enzyme: histidine-pyruvate aminotransferase, gene not recorded (protein histidine-pyruvate aminotransferase subunit); activated by pyridoxal 5'-phosphate (allosteric)
2. imidazole-pyruvate + NADH + H+ <=> imidazole-lactate + NAD+ (EC 1.1.1.27)
   enzyme: imidazole-lactate dehydrogenase [Rattus norvegicus], encoded by Ldha (P04642)

Genes (1): Ldha

Pathway name: L-histidine degradation V

Identifier: PWY-5031
Pathway class: L-histidine Degradation
Expected taxonomic range: Metazoa
